# (+)-delta-cadinol synthase
KEGG ortholog K27202
Symbol: CS
EC: 4.2.3.212

Functional classification
KEGG Orthology (KO) > Not Included in Pathway or Brite > Unclassified: metabolism > Enzymes with EC numbers
Enzymes > 4. Lyases > 4.2  Carbon-oxygen lyases > 4.2.3  Acting on phosphates > 4.2.3.212  (+)-delta-cadinol synthase

References
Ringel M et al. Biotechnological potential and initial characterization of two novel sesquiterpene synthases from Basidiomycota Coniophora puteana for heterologous production of delta-cadinol. Microb Cell Fact 21:64 (2022) doi:10.1186/s12934-022-01791-8
